MNXR191053: Fatty acid synthase n C140

Reaction: malonyl-CoA + 3 H(+) + dodecanoate + 2 NADPH = CO2 + tetradecanoate + 2 NADP(+) + CoA + H2O
Mass and charge balanced.
Compounds:
- malonyl-CoA (MNXM1106093; chebi:57384), C24H33N7O19P3S, charge -5, SMILES CC(C)(COP(=O)([O-])OP(=O)([O-])OC[C@H]1O[C@@H](N2C=NC3=C2N=CN=C3N)[C@H](O)[C@@H]1OP(=O)([O-])[O-])[C@@H](O)C(=O)NCCC(=O)NCCSC(=O)CC(=O)[O-]
- H(+) (MNXM1; mnx:PROTON), H, charge 1, SMILES [H+]
- dodecanoate (MNXM402; chebi:18262), C12H23O2, charge -1, SMILES CCCCCCCCCCCC(=O)[O-]
- NADPH (MNXM738702; chebi:57783), C21H26N7O17P3, charge -4, SMILES NC(=O)C1=CN([C@@H]2O[C@H](COP(=O)([O-])OP(=O)([O-])OC[C@H]3O[C@@H](N4C=NC5=C4N=CN=C5N)[C@H](OP(=O)([O-])[O-])[C@@H]3O)[C@@H](O)[C@H]2O)C=CC1
- CO2 (MNXM13; chebi:16526), CO2, charge 0, SMILES O=C=O
- tetradecanoate (MNXM314; chebi:30807), C14H27O2, charge -1, SMILES CCCCCCCCCCCCCC(=O)[O-]
- NADP(+) (MNXM5; chebi:58349), C21H25N7O17P3, charge -3, SMILES NC(=O)C1=CC=C[N+]([C@@H]2O[C@H](COP(=O)([O-])OP(=O)([O-])OC[C@H]3O[C@@H](N4C=NC5=C4N=CN=C5N)[C@H](OP(=O)([O-])[O-])[C@@H]3O)[C@@H](O)[C@H]2O)=C1
- CoA (MNXM727276; chebi:57287), C21H32N7O16P3S, charge -4, SMILES CC(C)(COP(=O)([O-])OP(=O)([O-])OC[C@H]1O[C@@H](N2C=NC3=C2N=CN=C3N)[C@H](O)[C@@H]1OP(=O)([O-])[O-])[C@@H](O)C(=O)NCCC(=O)NCCS
- H2O (WATER; mnx:WATER), H2O, charge 0, SMILES [H]O[H]
EC numbers: 2.3.1.85 (fatty-acid synthase system)

The same reaction in each source database:
- BiGG FAS140 (Fatty acid synthase n C140): CO2 CO2 + Coenzyme A + H2O H2O + 2 Nicotinamide adenine dinucleotide phosphate + Tetradecanoate (n-C14:0) = Dodecanoate (n-C12:0) + 3 H+ + Malonyl CoA C24H33N7O19P3S + 2 Nicotinamide adenine dinucleotide phosphate - reduced
- ModelSEED rxn09437 (fatty acid synthase (n-C14:0); FAS140): 2 NADPH + 3 H+ + Malonyl-CoA + ddca = H2O + 2 NADP + CoA + CO2 + Myristic acid
